# ATP1A2
Organism: Homo sapiens
Identifier: P50993
Protein name: Sodium/potassium-transporting ATPase subunit alpha-2

Regulation collected from pathway and interaction resources:
AR (Androgen receptor) regulates transcription of ATP1A2 [HTRIdb; PMID 20610535]
MYC (Myc proto-oncogene protein) induces transcription of ATP1A2 [DoRothEA-A, HTRI, HTRIdb, RegNetwork, TRED, DoRothEA confidence A; PMID 12695333]
hsa-miR-122a;hsa-miR-122 targets the mRNA of ATP1A2 [miRTarBase; PMID 19296470]

Intercellular roles and location: cell surface, intracellular, plasma membrane, receptor, transmembrane, transporter